Sec31b (MGI:MGI:2685187)
Organism: Mus musculus
Type: Gene Ontology causal activity model

Other statements:
- Sec31b (part of vesicle coat) [PMID 22792322]